Relations of Homo sapiens LINC03011 in Comparative Toxicogenomics Database, through Pathway Commons

LINC03011 is affected by valproic acid [PMID 29154799].